Reaction: 2-Aminobenzoyl-FIKAG-3-nitrotyrosine + H2O <-> 2-Aminobenzoyl-FIK + AG-3-nitrotyrosine (SABIO-RK)

Streptococcus pyogenes: streptopain (EC 3.4.22.10), speB (P0C0J0). Source: Substrate specificity of the streptococcal cysteine protease (PMID 11553627).
  - H2O + 2-Aminobenzoyl-FIKAG-3-nitrotyrosine => 2-Aminobenzoyl-FIK + AG-3-nitrotyrosine
  values for wildtype, pH 7.0: kcat/Km(2-Aminobenzoyl-FIKAG-3-nitrotyrosine) 2.7e+05 M^-1 s^-1